Organism: Homo sapiens
Source: PhosphoSitePlus regulatory sites

Modified sites with a known effect (4):
- T1164 phosphorylation: DRRKKKPtVVSYQEN | function: protein stabilization | process: carcinogenesis, induced; cell growth, induced; apoptosis, inhibited; transcription, induced | PMID 36989375
- K1589 ubiquitylation: SMYFNGCkFGRSPSP | domain Tet_JBP | function: intracellular localization; enzymatic activity, induced | PMID 25557551
- S1971 phosphorylation: SEADEPPsDEPLSDD | function: protein stabilization | process: carcinogenesis, induced; cell growth, induced; apoptosis, inhibited; transcription, induced | PMID 36989375
- S1976 phosphorylation: PPSDEPLsDDPLSPA | function: protein stabilization | process: carcinogenesis, induced; cell growth, induced; apoptosis, inhibited; transcription, induced | PMID 36989375

Protein: TET1 (tet methylcytosine dioxygenase 1)
Protein type: DNA-binding; EC 1.14.11.n2; Oxidoreductase
UniProt: Q8NFU7
